Biotransformation rule bt0403: Quinolin-3,4-diol derivative -> N-Acetylanthranilate derivative (EAWAG-BBD)

Aerobic Likelihood: Neutral
EAWAG-BBD Reaction(s):
- 2-Methylquinoline-3,4-diol (Cc1[nH]c2ccccc2c(=O)c1O) + O2 => N-Acetylanthranilate (CC(=O)Nc1ccccc1C([O-])=O) + CO; catalysed by 1H-3-hydroxy-4-oxoquinaldine 2,4-dioxygenase (EC 1.13.11.48); reference: Bauer I, Max N, Fetzner S, Lingens F. Eur J Biochem (1996) 240(3): 576-83.
Enzymes whose known reactions match this rule in silico (enviLink): 3-hydroxy-4-oxoquinoline 2,4-dioxygenase (EC 1.13.11.47); 3-hydroxy-2-methylquinolin-4-one 2,4-dioxygenase (EC 1.13.11.48).